sirohydrochlorin cobaltochelatase
EC 4.99.1.3
Class: Lyases > Other lyases > Sole sub-subclass for lyases that do not belong in the other subclasses
Systematic name: cobalt-sirohydrochlorin cobalt-lyase (sirohydrochlorin-forming)
Also called: CbiK; CbiX; CbiXS; anaerobic cobalt chelatase; cobaltochelatase [ambiguous]; sirohydrochlorin cobalt-lyase

[Reaction]
- cobalt-sirohydrochlorin + 2 H+ = sirohydrochlorin + Co2+

[Reactions in KEGG]
- Sirohydrochlorin + Cobalt ion <=> Cobalt-sirohydrochlorin + 2 H+ (R05807)

[Substrates]
- cobalt-sirohydrochlorin; H+

[Products]
- sirohydrochlorin; Co2+

[Pathways]
- Porphyrin metabolism (map00860)
- Metabolic pathways (map01100)

[Comment]
- This enzyme, which forms part of the anaerobic (early cobalt insertion) cobalamin biosynthesis pathway, is an ATP-independent type II chelatase. Two distinct forms are known - a primordial form named CbiX, which is most common in archaea, and a strictly bacterial form named CbiK. See EC 6.6.1.2, cobaltochelatase, for the cobaltochelatase that participates in the aerobic cobalamin biosynthesis pathway.

[Orthologs]
- sirohydrochlorin cobaltochelatase (cbiK, K02190)
- sirohydrochlorin cobaltochelatase (cbiX, K03795)
- sirohydrochlorin cobalto/nickelchelatase (cfbA, K22011)

[History]
- EC 4.99.1.3 created 2004, modified 2020

[References]
- Raux E et al. A role for Salmonella typhimurium cbiK in cobalamin (vitamin B12) and siroheme biosynthesis. J Bacteriol 179:3202-12 (1997) PMID:9150215
- Schubert HL et al. Common chelatase design in the branched tetrapyrrole pathways of heme and anaerobic cobalamin synthesis. Biochemistry 38:10660-9 (1999) PMID:10451360
- Warren MJ et al. The biosynthesis of adenosylcobalamin (vitamin B12). Nat Prod Rep 19:390-412 (2002) PMID:12195810
- Brindley AA et al. A story of chelatase evolution: identification and characterization of a small 13-15-kDa "ancestral" cobaltochelatase (CbiXS) in the archaea. J Biol Chem 278:22388-95 (2003) PMID:12686546
- Frank S et al. Anaerobic synthesis of vitamin B12: characterization of the early steps in the pathway. Biochem Soc Trans 33:811-4 (2005) PMID:16042604
- Lobo SA et al. Two distinct roles for two functional cobaltochelatases (CbiK) in Desulfovibrio vulgaris hildenborough. Biochemistry 47:5851-7 (2008) PMID:18457416
- Lobo SA et al. Desulfovibrio vulgaris CbiK(P) cobaltochelatase: evolution of a haem binding protein orchestrated by the incorporation of two histidine residues. Environ Microbiol 19:106-118 (2017) PMID:27486032
